2-[(2R,5Z)-2-Carboxy-4-methylthiazol-5(2H)-ylidene]ethyl phosphate (cpd21479) in ModelSEED biochemistry

formula C7H7NO6PS, charge -3, mass 267.0; SMILES CC1=N[C@@H](C(=O)[O-])S/C1=C\COP(=O)([O-])[O-]; InChIKey PQMCQNOVNFNPFJ-HYIMLASBSA-K

Synonyms: (2R,5Z)-4-methyl-5-[2-(phosphonatooxy)ethylidene]-2,5-dihydro-1,3-thiazole-2-carboxylate; (R,Z)-2-(2-carboxy-4-methylthiazol-5(2H)-ylidene)ethyl phosphate; 2-[(2R,5Z)-(2-carboxy-4-methylthiazol-5(2H)-ylidene]ethyl phosphate; cThz*-P; thiazole tautomer

KEGG C20246; MetaCyc CPD-13575; ChEBI 62899

Formed in:
- 1-deoxy-D-xylulose5-phosphate + Iminoglycine + Thiocarboxyadenylated-ThiS-Proteins <=> 2 H2O + H+ + 2-[(2R,5Z)-2-Carboxy-4-methylthiazol-5(2H)-ylidene]ethyl phosphate + Thi-S (rxn27289, EC 2.8.1.10)
- 1-deoxy-D-xylulose5-phosphate + Iminoglycine + C15814 <=> 2 H2O + C15810 + 2-[(2R,5Z)-2-Carboxy-4-methylthiazol-5(2H)-ylidene]ethyl phosphate (rxn40102)
- 1-deoxy-D-xylulose5-phosphate + Iminoglycine + [sulfur-carrier protein ThiS]-C-terminal Gly-NH-CH2-C(O)SH <=> 2 H2O + 2 H+ + 2-[(2R,5Z)-2-Carboxy-4-methylthiazol-5(2H)-ylidene]ethyl phosphate + [sulfur-carrier protein ThiS]-C-terminal Gly-Gly (rxn49765)
- 1-deoxy-D-xylulose5-phosphate + Iminoglycine + a thiocarboxylated-[ThiS sulfur-carrier protein] <=> 2 H2O + H+ + 2-[(2R,5Z)-2-Carboxy-4-methylthiazol-5(2H)-ylidene]ethyl phosphate + Thi-S (rxn57556)
Consumed in:
- 2-[(2R,5Z)-2-Carboxy-4-methylthiazol-5(2H)-ylidene]ethyl phosphate => 2-(2-Carboxy-4-methylthiazol-5-yl)ethyl phosphate (rxn16823, EC 5.3.99.10)
- 2 H+ + 4-Amino-2-methyl-5-diphosphomethylpyrimidine + 2-[(2R,5Z)-2-Carboxy-4-methylthiazol-5(2H)-ylidene]ethyl phosphate => CO2 + PPi + Thiamine phosphate (rxn23043, EC 2.5.1.3)